Curated chemical-gene interactions, Comparative Toxicogenomics Database
Organism: Rattus norvegicus

Interactions in context:
- the compound promotes the reaction [Cisplatin results in increased expression of ATG5 protein] (PMID 25598344)
- the compound promotes the reaction [Cisplatin results in increased expression of BECN1 protein] (PMID 25598344)
- the compound promotes the reaction [Cisplatin results in increased expression of BNIP3 protein] (PMID 25598344)
- the compound promotes the reaction [Cisplatin results in increased expression of HIF1A protein] (PMID 25598344)
- the compound promotes the reaction [Cisplatin results in increased expression of MAP1LC3A protein] (PMID 25598344)

Effects on cell and tissue processes:
- the compound inhibits the reaction [[Cisplatin results in increased creatine biosynthetic process] which results in increased abundance of Creatine], in Serum (PMID 25598344)
- the compound inhibits the reaction [Cisplatin results in decreased positive regulation of autophagy of mitochondrion], in Kidney (PMID 25598344)

Compound: saponin Rb1, Panax notoginsenoside (MeSH C000628229)
